MATN1
Organism: Homo sapiens
Identifier: P21941
Protein name: Matrilin-1

Regulation collected from pathway and interaction resources:
SOX9 (Transcription factor SOX-9) acts on MATN1 [SPIKE; PMID 15804237]
E2F4 (Transcription factor E2F4) regulates transcription of MATN1 [HTRIdb; PMID 17531812]
ESR2 (Estrogen receptor beta) regulates transcription of MATN1 [PAZAR; PMID 21235772]
NFIC (Nuclear factor 1 C-type) represses transcription of MATN1 [RegNetwork, TRED, TRRUST, DoRothEA confidence A; PMID 7730325]
SOX5 (Transcription factor SOX-5) induces transcription of MATN1 [ExTRI, NTNU.Curated; PMID 23860260]
SOX6 (Transcription factor SOX-6) induces transcription of MATN1 [ExTRI, NTNU.Curated; PMID 23860260]
SOX9 (Transcription factor SOX-9) induces transcription of MATN1 [ExTRI, NTNU.Curated, TFe, DoRothEA confidence A; PMID 23860260]
TRIM28 (Transcription intermediary factor 1-beta) regulates transcription of MATN1 [PAZAR; PMID 17542650]
Binding partners, no direction known: MATN2 [HPRD, SPIKE; PMID 11896063, 16713569]; MATN4 [BioGRID, HINT, HPRD; PMID 11896063, 33961781]

Intercellular roles and location: ecm, extracellular, secreted